Class: G protein-coupled receptor

Ligands:
Endogenous: dopamine (agonist, full agonist; pKi 7.6; human; PMID 1840645)
Endogenous: dopamine (agonist, full agonist; pKi 7.4; rat; PMID 10617689)
Approved drug: apomorphine (agonist, partial agonist; pKi 8.4; human; PMID 12388666)
Approved drug: cabergoline (agonist, partial agonist; pKi 7.3; human; PMID 12388666)
Approved drug: fenoldopam (agonist, full agonist; pKi 6.5; human; PMID 1840645)
Approved drug: lisuride (agonist, partial agonist; pKi 8.3; human; PMID 12388666)
Approved drug: pergolide (agonist, partial agonist; pKi 7.2; human; PMID 12388666)
Approved drug: rotigotine (agonist; pKi 7.3; human; PMID 8863800)
Approved drug: (-)-sulpiride (antagonist; pKi 5.7-7.7; human; PMID 8301592, 8967990)
Approved drug: aripiprazole (antagonist; pKi 7.3; rat; PMID 10617689)
Approved drug: benperidol (antagonist; pKi 10.2; human; PMID 9577836)
Approved drug: bromocriptine (antagonist; pKi 6.4; human; PMID 12388666)
Approved drug: chlorpromazine (antagonist; pKi 7.8; human; PMID 8102973)
Approved drug: clozapine (antagonist; pKi 7.5; human; PMID 8102973)
Approved drug: haloperidol (antagonist, family selective; pKi 8.7-8.8; human; PMID 8102973, 7862709, 18308814)
Approved drug: loxapine (antagonist, non-selective; pKi 8.1; human; PMID 9015795)
Approved drug: perospirone (antagonist; pKi 10.1; human; PMID 9577836)
Approved drug: prochlorperazine (antagonist; pKi 6.1; human)
Approved drug: sertindole (antagonist; pKi 7.8-9.1; human; PMID 16135699, 9577836, 9015795)
Approved drug: terguride (antagonist; pKi 8.1; human; PMID 12388666)
Approved drug: trifluoperazine (antagonist; pKi 7.4; human; PMID 9015795)
Approved drug: zotepine (antagonist; pKi 7.4; human; PMID 8935801)
A412997 (agonist, selective; pKi 8.1; rat; PMID 16153699)
A412997 (agonist, full agonist, selective; pKi 8.1; human; PMID 16153699)
ABT-670 (agonist, full agonist, selective; pKi 5.8; human; PMID 17149874)
CP-226269 (agonist, partial agonist; pKi 9.4; rat; PMID 15448188)
FAUC213 (agonist, partial agonist; pKi 9.0; rat; PMID 15448188)
PD168,077 (agonist, partial agonist, selective; pKi 8.8; rat; PMID 15448188)
PF-592379 (agonist; pIC50 5.4; human; PMID 22470105)
WAY-100635 (agonist, full agonist; pKi 7.8; human; PMID 21520940)
quinpirole (agonist, full agonist, family selective; pKi 7.5; human; PMID 12388666, 1840645, 8967990)
roxindole (agonist, partial agonist; pKi 8.2; human; PMID 12388666)
(+)-butaclamol (antagonist; pKi 6.3; human; PMID 8967990)
(+)-sulpiride (antagonist; pKi 5.7; human; PMID 8967990)
A-381393 (antagonist, selective; pKi 8.8; human; PMID 15992586)
CP-293019 (antagonist; pKi 9.5; rat; PMID 15448188)
FAUC213 (antagonist; pKi 9.0; rat; PMID 15448188)
L-750,667 (antagonist; pKi 10.0; rat; PMID 10617689)
L741742 (antagonist, selective; pKi 8.5; human; PMID 8642551)
L745870 (antagonist, selective; pKi 9.4; human; PMID 8642550)
ML398 (antagonist, selective; pKi 7.4; human; PMID 25221667)
NGD 94-1 (antagonist; pKi 9.5; rat; PMID 15448188)
RBI257 (antagonist; pKi 9.6; rat; PMID 15448188)
Ro 10-4548 (antagonist; pKi 7.8; rat; PMID 15448188)
U101958 (antagonist; pKi 8.9; human; PMID 9098699)
[125I]L750667 (antagonist; pKd 9.8; human; PMID 8967990)
[3H]N-methylspiperone (antagonist; pKi 9.5; rat; PMID 10617689)
[3H]NGD941 (antagonist; pKd 8.3; human; PMID 9262371)
[3H]spiperone (antagonist, family selective; pKd 9.5; human; PMID 1840645, 7777184)
eticlopride (antagonist; pKi 7.0; human; PMID 7475902)
nafadotride (antagonist; pKi 6.4; rat; PMID 10617689)
nemonapride (antagonist; pKd 10.0; human; PMID 8248849)
piribedil (antagonist; pKi 6.5; human; PMID 12388666)
raclopride (antagonist; pKi 5.7; rat; PMID 10617689)
sonepiprazole (antagonist; pKi 8.7; rat; PMID 15448188)
sonepiprazole (antagonist; pKi 8.9; human; PMID 9098699)
spiperone (antagonist; pKi 9.3; human; PMID 7475902)

Target: D4 receptor
Family: Dopamine receptors
Genes: human DRD4; mouse Drd4; rat Drd4